MNXR132989: reaction in the MetaNetX namespace

Reaction: 20-hydroxyecdysone 22-phosphate + H2O = 20-hydroxyecdysone + phosphate
Mass and charge balanced.
EC numbers: 3.1.3

The same reaction in each source database:
- Rhea 63580: 20-hydroxyecdysone 22-phosphate + H2O = 20-hydroxyecdysone + phosphate
- SABIO-RK 6844: H2O + 20-Hydroxyecdysone 22-phosphate = Phosphate + 20-Hydroxyecdysone
